Organism: Clostridium botulinum (strain ATCC 19397 / Type A)

Member: GTP 3',8-cyclase, gene moaA (CLB_1878), UniProt A7FUZ6, EC 4.1.99.22
  GTP + AH2 + S-adenosyl-L-methionine = (8S)-3',8-cyclo-7,8-dihydroguanosine 5'-triphosphate + 5'-deoxyadenosine + L-methionine + A + H(+) [RHEA:49576]
  Cofactors: [4Fe-4S] cluster
  Evidence for the pathway: by sequence model

Pathway: molybdopterin biosynthesis (cofactor biosynthesis) in Clostridium botulinum (strain ATCC 19397 / Type A).
